Acid sphingomyelinase downregulation alleviates vascular endothelial leptin resistance in rats
Acid sphingomyelinase downregulation alleviates vascular endothelial leptin resistance in rats. Bei-bo Cai, et al. Acta Pharmacol Sin. 2020 May;41(5):650-660. PMC7471453, F8

ASM downregulation ameliorated endothelial leptin resistance and improved the Ob-Rb/STAT3/Akt/eNOS signaling pathway to increase NO production, consequently resulting in the relief of vasodilatation dysfunction.

Automatic matches of the figure's words to Homo sapiens gene names (unchecked): SMPD1, MAPK3, MAPK1, AKT2, AKT3, AKT1, SOCS3
